Organism: Homo sapiens

Regulation collected from pathway and interaction resources:
Signalling regulators without a cited paper, each acts on [this gene product]: AURKB [PhosphoSite]
AR (Androgen receptor) regulates transcription of [this gene product] [HTRIdb; PMID 20610535]
Phosphorylation at Ser127 by AURKB [PhosphoSite]

Intercellular roles and location: intracellular

Target: ARHGAP23
Identifier: Q9P227
Protein name: Rho GTPase-activating protein 23